GPHB5: pathway-derived functional interactions
Reactome functional interaction network. Organism: Homo sapiens.

GPHB5 is acted on by [catalysis, same complex, shared input] GNAS, GNB1, GNG2.
GPHB5 is acted on by [catalysis, shared input] ADORA2B.
GPHB5 is functionally linked, without direction, to [same complex, shared input] TSHR.
GPHB5 is functionally linked, without direction, to [same complex] GPHA2.